Organism: Drosophila yakuba (Fruit fly)

Member: F-box/SPRY domain-containing protein 1, gene Fsn, UniProt B4P4K8
  Location: Synapse
  Function: Required in the presynaptic motoneuron to down-regulate the levels of wnd and restrain synaptic terminal growth at the neuromuscular junction (NMJ).
  Evidence for the pathway: by similarity
Member: Ubiquitin-conjugating enzyme E2 S, gene GE15576, UniProt B4Q2J2, EC 2.3.2.23
  S-ubiquitinyl-[E1 ubiquitin-activating enzyme]-L-cysteine + [E2 ubiquitin-conjugating enzyme]-L-cysteine = [E1 ubiquitin-activating enzyme]-L-cysteine + S-ubiquitinyl-[E2 ubiquitin-conjugating enzyme]-L-cysteine.
  Evidence for the pathway: by sequence model
Member: Kelch-like protein diablo, gene dbo, UniProt B4PD06
  Function: Probable substrate-specific adapter of an E3 ubiquitin-protein ligase complex which mediates the ubiquitination and subsequent proteasomal degradation of target proteins. May have a role in synapse differentiation and growth (By similarity).
  Evidence for the pathway: by similarity
Member: Protein cereblon, gene ohgt, UniProt B4PVI7
  Location: Nucleus
  Function: Substrate recognition component of a DCX (DDB1-CUL4-X-box) E3 protein ligase complex that mediates the ubiquitination and subsequent proteasomal degradation of target proteins. Has an essential role in mediating growth by negatively regulating insulin signaling. It also has a role in maintaining presynaptic function in the neuromuscular junction synapses of third-instar larvae.
  Evidence for the pathway: by similarity

Pathway: protein ubiquitination (protein modification) in Drosophila yakuba (Fruit fly).
